Organism: Homo sapiens
Source: miRTarBase
Content: experimentally tested microRNA to target interactions; genes are those of the organism named

Repressed targets with strong evidence (1):
- RGS2 (regulator of G protein signaling 2): Luciferase reporter assay; PMID 25847876

Weak evidence from HITS-CLIP, PMID 19536157 (5):
ADCY5, ARL6IP4, LRRC15, TFCP2L1, ZNF598

Weak evidence from HITS-CLIP, PMID 23313552 (1):
- NAA40 (N-alpha-acetyltransferase 40, NatD catalytic subunit)

Weak evidence from HITS-CLIP, PMID 23824327 (15):
AGO1, BCL10, DSN1, FAT3, GSTO2, NDUFA7, NOL9, PGRMC1, RBM3, SLU7, SRRD, TCF7L2, TMEM216, ZKSCAN2, ZNF446

Weak evidence from PAR-CLIP, PMID 20371350 (4):
- CADM2 (cell adhesion molecule 2)
- CTDSP1 (CTD small phosphatase 1)
- SLFN11 (schlafen family member 11)
- ZNF35 (zinc finger protein 35)

Weak evidence from PAR-CLIP, PMID 21572407 (5):
- KLHL15 (kelch like family member 15)
- OCLN (occludin)
- ARPP19 (cAMP regulated phosphoprotein 19)
- ADIPOR2 (adiponectin receptor 2)
- C19orf47 (chromosome 19 open reading frame 47)

Weak evidence from PAR-CLIP, PMID 22012620 (4):
- PALLD (palladin, cytoskeletal associated protein)
- SENP3 (SUMO specific peptidase 3)
- NSD1 (nuclear receptor binding SET domain protein 1)
- HADHB (hydroxyacyl-CoA dehydrogenase trifunctional multienzyme complex subunit beta)

Weak evidence from PAR-CLIP, PMID 22100165 (9):
PLSCR1, ZNF514, EPOP, ECHDC3, KCNH5, ENAM, TEX261, CTNNA3, TRAPPC6B

Weak evidence from PAR-CLIP, PMID 22291592 (10):
UQCR10, SLC1A5, RBL1, SHROOM2, AGBL3, SH3BGRL, PRMT3, SLC36A1, DPY19L1, CLCN6

Weak evidence from PAR-CLIP, PMID 23446348 (1):
- SNRPB (small nuclear ribonucleoprotein polypeptides B and B1)

Weak evidence from PAR-CLIP, PMID 23592263 (11):
ABHD4, CASP16P, CDK6, GNB1L, KCTD15, LMBR1L, MXRA8, SDC4, TAGLN2, TMEM64, WAC

Weak evidence from PAR-CLIP, PMID 23708386 (2):
- LONRF3 (LON peptidase N-terminal domain and ring finger 3)
- TRADD (TNFRSF1A associated via death domain)

Weak evidence from PAR-CLIP, PMID 24398324 (1):
- RPL37A (ribosomal protein L37a)

Weak evidence from PAR-CLIP, PMID 26701625 (11):
- CBL (Cbl proto-oncogene)
- CLDN4 (claudin 4)
- CSTPP1 (centriolar satellite-associated tubulin polyglutamylase complex regulator 1)
- DDA1 (DET1 and DDB1 associated 1)
- DDI2 (DDI proteasomal shuttling factor 2)
- LDLR (low density lipoprotein receptor)
- MAPK8IP3 (mitogen-activated protein kinase 8 interacting protein 3)
- NIBAN2 (niban apoptosis regulator 2)
- RALY (RALY heterogeneous nuclear ribonucleoprotein)
- TPI1 (triosephosphate isomerase 1)
- TRIM28 (tripartite motif containing 28)

Weak evidence from PAR-CLIP, PMID 27292025 (1):
- TMEM178B (transmembrane protein 178B)

microRNA: hsa-miR-4717-5p
